Pathway figure: Evolution of regulated cell death pathways in animals and their evasion by pathogens
Paper: The evolution of regulated cell death pathways in animals and their evasion by pathogens. Bart Tummers, et al. Physiol Rev. 2022 Jan 1;102(1):411-454. PMC8676434, F4
Automatic matches of the figure's words to Homo sapiens gene names (unchecked): BAX, FADD, XIAP, TRADD, RIPK1
Automatic matches of the figure's words to Mus musculus gene names (unchecked): Bax, Fadd, Xiap, Tradd, bd, Ripk1

Caption: The caspase-8 pathway of apoptosis. Ligation of death receptors induces the rapid association of FADD via death domain (DD) interactions with the intracellular domain of the receptor, leading to the recruitment of caspase-8 by death effector domain (DED) interactions to form the death-inducing signaling complex (DISC). Ligated TNFR1 first recruits TRADD and RIPK1 and subsequently recruits FADD through DD interactions with TRADD. Deubiquitylated RIPK1 leaves the TNFR1 complex to recruit FADD. FADD recruits caspase-8 via DED interactions leading to caspase-8 homodimerization, activation, autoproteolytic processing, and release from the complex. Receptor ligation also results in the expression of the prosurvival gene cFLIPL, which heterodimerizes with caspase-8 and inhibits the full activation of caspase-8. Fully activated caspase-8 cleaves the executioner caspases-3 and -7 to induce apoptosis. In the presence of X-linked inhibitor of apoptosis protein (XIAP) the function of activated executioner caspases is inhibited. However, fully activated caspase-8 processes BID to cleaved BID (cBID), which induces BAX, BAK-mediated mitochondrial outer membrane permeabilization (MOMP), thereby releasing inhibitor of apoptosis (IAP) inhibitors (IAPi) to block XIAP and allow the execution of apoptosis. Cyt. C, cytochrome c.
